Crp regulon
Bacteroides vulgatus ATCC 8482, RegPrecise 3

Regulator family: CRP
Regulator locus tag: BVU_3580
Regulog: Crp - Bacteroidaceae
Regulator type: Transcription factor
Regulation mode: activator
Size: 24 genes in 10 operons
Method: comparative genomics reconstruction; positions are relative to the first gene's start codon

Regulated operons:
- crp. Site: ATTTGTGCTCTATAACACGGTT at -35 (score 4.1). Genes: crp (BVU_3580): transcriptional regulator, Crp/Fnr family.
- susC_Crp-2-susD_Crp-2. Site: AGATATGTTCAACAACATAGCA at -340 (score 4.9). Genes: susC_Crp-2 (BVU_0299): putative outer membrane protein, probably involved in nutrient binding; susD_Crp-2 (BVU_0300): Outer membrane polysaccharide binding protein for oligosaccharides.
- PF09719. Site: AAAAGTGTTGAATAACATAATT at -104 (score 4.6). Genes: PF09719 (BVU_3908): Putative redox-active protein (C_GCAxxG_C_C).
- araM-araP-araR-araD-araA-araB. Site: TTTTATGTTGCACAACATACTC at -104 (score 5.6). Genes: araM (BVU_2324): Aldose 1-epimerase (EC 5.1.3.3), L-arabinose mutarotase; araP (BVU_2323): Predicted sodium-dependent arabinose transporter; araR (BVU_2322): Predicted transcriptional regulator for arabinose utilization, NrtR family; araD (BVU_2321): L-ribulose-5-phosphate 4-epimerase (EC 5.1.3.4); araA (BVU_2320): L-arabinose isomerase (EC 5.3.1.4); araB (BVU_2319): Ribulokinase (EC 2.7.1.16).
- PF10438. Site: AGATATGCTGAAAAACATATAA at -58 (score 5.4). Genes: PF10438 (BVU_2487): Cyclo-malto-dextrinase C-terminal domain, involved in stabilisation of acitve sites.
- BVU_2553. Site: TTTTAGGTTTAACAAATTAAAA at -33 (score 4.5). Genes: BVU_2553: hypothetical protein.
- xylR-xylB-xylA. Site: AATAGTGTTTTGGAACATAATA at -100 (score 4.5). Genes: xylR (BVU_3955): Predicted regulator of xylose utilization, NrtR family; xylB (BVU_3954): Xylulose kinase (EC 2.7.1.17); xylA (BVU_3953): Xylose isomerase (EC 5.3.1.5).
- fucR-fucI-fucP. Site: TCTTGTGTTATAAAACATACCT at -114 (score 5). Genes: fucR (BVU_1374): Transcriptional regulator of fucose utilization, GntR family; fucI (BVU_1373): L-fucose isomerase (EC 5.3.1.25); fucP (BVU_1372): L-fucose permease.
- PF01694-PF01694-PF03372-PF01432-secDF. Site: TTTTCTGTTATATAACAGAATA at -71 (score 6.2). Genes: PF01694 (BVU_0995): Peptidase S54, rhomboid domain; PF01694 (BVU_0994): Peptidase S54, rhomboid domain; PF03372 (BVU_0993): Endonuclease/exonuclease/phosphatase; PF01432 (BVU_0992): Peptidase M3A/M3B, thimet/oligopeptidase F; secDF (BVU_0991): Preprotein translocase subunits SecD-SecF.
- serB. Site: AAATATGTTATATAGCATAAAA at -116 (score 6.1). Genes: serB (BVU_3158): Phosphoserine phosphatase (EC 3.1.3.3).
